UDP-N-acetylglucosamine 1-carboxyvinyltransferase
Rhea reaction RHEA:18681 (part 1 of 3)

Enzyme classification: EC 2.5.1.7, UDP-N-acetylglucosamine 1-carboxyvinyltransferase
Equation: phosphoenolpyruvate + UDP-N-acetyl-alpha-D-glucosamine = UDP-N-acetyl-3-O-(1-carboxyvinyl)-alpha-D-glucosamine + phosphate
Participants:
- phosphoenolpyruvate [phosphonatoenolpyruvate]: CHEBI:58702; formula C3H2O6P, charge -3; SMILES C=C(OP(=O)([O-])[O-])C(=O)[O-]
- UDP-N-acetyl-alpha-D-glucosamine [UDP-N-acetyl-α-D-glucosamine(2−)]: CHEBI:57705; formula C17H25N3O17P2, charge -2; SMILES CC(=O)N[C@H]1[C@@H](OP(=O)([O-])OP(=O)([O-])OC[C@H]2O[C@@H](n3ccc(=O)[nH]c3=O)[C@H](O)[C@@H]2O)O[C@H](CO)[C@@H](O)[C@@H]1O
- UDP-N-acetyl-3-O-(1-carboxyvinyl)-alpha-D-glucosamine [UDP-N-acetyl-3-O-(1-carboxylatovinyl)-α-D-glucosamine(3−)]: CHEBI:68483; formula C20H26N3O19P2, charge -3; SMILES C=C(O[C@H]1[C@H](O)[C@@H](CO)O[C@H](OP(=O)([O-])OP(=O)([O-])OC[C@H]2O[C@@H](n3ccc(=O)[nH]c3=O)[C@H](O)[C@@H]2O)[C@@H]1NC(C)=O)C(=O)[O-]
- phosphate [hydrogenphosphate]: CHEBI:43474; formula HO4P, charge -2; SMILES O=P([O-])([O-])O
Reaction SMILES (left to right): C=C(OP(=O)([O-])[O-])C(=O)[O-].CC(=O)N[C@H]1[C@@H](OP(=O)([O-])OP(=O)([O-])OC[C@H]2O[C@@H](N3C=CC(=O)NC3=O)[C@H](O)[C@@H]2O)O[C@H](CO)[C@@H](O)[C@@H]1O>>C=C(O[C@H]1[C@H](O)[C@@H](CO)O[C@H](OP(=O)([O-])OP(=O)([O-])OC[C@H]2O[C@@H](N3C=CC(=O)NC3=O)[C@H](O)[C@@H]2O)[C@@H]1NC(C)=O)C(=O)[O-].O=P([O-])([O-])O
Status: approved, chemically balanced.
Gene Ontology function: GO:0008760 UDP-N-acetylglucosamine 1-carboxyvinyltransferase activity
Cross-references: EcoCyc UDPNACETYLGLUCOSAMENOLPYRTRANS-RXN; MetaCyc UDPNACETYLGLUCOSAMENOLPYRTRANS-RXN; KEGG R00660

Enzymes curated in Swiss-Prot (568 proteins, 514 organisms):
- Enterobacter cloacae subsp. cloacae (strain ATCC 13047 / DSM 30054 / NBRC 13535 / NCTC 10005 / WDCM 00083 / NCDC 279-56): murA, UDP-N-acetylglucosamine 1-carboxyvinyltransferase (P33038; experimental; PMID:20392080, PMID:22378791)
- Enterococcus faecalis (strain ATCC 700802 / V583): murA2, UDP-N-acetylglucosamine 1-carboxyvinyltransferase 2 (Q831A8; experimental; PMID:22290954, PMID:40272164); murA1, UDP-N-acetylglucosamine 1-carboxyvinyltransferase 1 (Q836E5; experimental; PMID:40272164)
- Escherichia coli (strain K12): murA, UDP-N-acetylglucosamine 1-carboxyvinyltransferase (P0A749; experimental; PMID:1512209, PMID:20392080)
- Acidiphilium cryptum (strain JF-5): murA, UDP-N-acetylglucosamine 1-carboxyvinyltransferase (A5FYN4; by sequence model)
- Acidithiobacillus ferrooxidans (strain ATCC 23270 / DSM 14882 / CIP 104768 / NCIMB 8455) (Ferrobacillus ferrooxidans (strain ATCC 23270)): murA, UDP-N-acetylglucosamine 1-carboxyvinyltransferase (B7JA12; by sequence model)
- Acidithiobacillus ferrooxidans (strain ATCC 53993 / BNL-5-31) (Leptospirillum ferrooxidans (ATCC 53993)): murA, UDP-N-acetylglucosamine 1-carboxyvinyltransferase (B5EQE5; by sequence model)
- Acidobacterium capsulatum (strain ATCC 51196 / DSM 11244 / BCRC 80197 / JCM 7670 / NBRC 15755 / NCIMB 13165 / 161): murA, UDP-N-acetylglucosamine 1-carboxyvinyltransferase (C1F8M5; by sequence model)
- Acidovorax ebreus (strain TPSY) (Diaphorobacter sp. (strain TPSY)): murA, UDP-N-acetylglucosamine 1-carboxyvinyltransferase (B9MDV0; by sequence model)
- Acinetobacter baylyi (strain ATCC 33305 / BD413 / ADP1): murA, UDP-N-acetylglucosamine 1-carboxyvinyltransferase (Q6FED0; by sequence model)
- Acinetobacter guillouiae (Acinetobacter genomosp. 11): murA, UDP-N-acetylglucosamine 1-carboxyvinyltransferase (P33986; by sequence model)
- Actinobacillus pleuropneumoniae serotype 3 (strain JL03): murA, UDP-N-acetylglucosamine 1-carboxyvinyltransferase (B0BQM0; by sequence model)
- Actinobacillus pleuropneumoniae serotype 5b (strain L20): murA, UDP-N-acetylglucosamine 1-carboxyvinyltransferase (A3N1T6; by sequence model)
- Actinobacillus pleuropneumoniae serotype 7 (strain AP76): murA, UDP-N-acetylglucosamine 1-carboxyvinyltransferase (B3H259; by sequence model)
- Actinobacillus succinogenes (strain ATCC 55618 / DSM 22257 / CCUG 43843 / 130Z): murA, UDP-N-acetylglucosamine 1-carboxyvinyltransferase (A6VMG5; by sequence model)
- Aeromonas hydrophila subsp. hydrophila (strain ATCC 7966 / DSM 30187 / BCRC 13018 / CCUG 14551 / JCM 1027 / KCTC 2358 / NCIMB 9240 / NCTC 8049): murA, UDP-N-acetylglucosamine 1-carboxyvinyltransferase (A0KQ23; by sequence model)
- Aeromonas salmonicida (strain A449): murA, UDP-N-acetylglucosamine 1-carboxyvinyltransferase (A4SHW5; by sequence model)
- Afipia carboxidovorans (strain ATCC 49405 / DSM 1227 / KCTC 32145 / OM5) (Oligotropha carboxidovorans): murA, UDP-N-acetylglucosamine 1-carboxyvinyltransferase (B6JDF7; by sequence model)
- Agrobacterium fabrum (strain C58 / ATCC 33970) (Agrobacterium tumefaciens (strain C58)): murA, UDP-N-acetylglucosamine 1-carboxyvinyltransferase (Q8UHW9; by sequence model)
- Akkermansia muciniphila (strain ATCC BAA-835 / DSM 22959 / JCM 33894 / BCRC 81048 / CCUG 64013 / CIP 107961 / Muc): murA, UDP-N-acetylglucosamine 1-carboxyvinyltransferase (B2UNJ3; by sequence model)
- Albidiferax ferrireducens (strain ATCC BAA-621 / DSM 15236 / T118) (Rhodoferax ferrireducens): murA, UDP-N-acetylglucosamine 1-carboxyvinyltransferase (Q21U98; by sequence model)
- Alcanivorax borkumensis (strain ATCC 700651 / DSM 11573 / NCIMB 13689 / SK2): murA, UDP-N-acetylglucosamine 1-carboxyvinyltransferase (Q0VS40; by sequence model)
- Aliarcobacter butzleri (strain RM4018) (Arcobacter butzleri): murA, UDP-N-acetylglucosamine 1-carboxyvinyltransferase (A8EVW0; by sequence model)
- Aliivibrio fischeri (strain ATCC 700601 / ES114) (Vibrio fischeri): murA, UDP-N-acetylglucosamine 1-carboxyvinyltransferase (Q5E7V0; by sequence model)
- Aliivibrio fischeri (strain MJ11) (Vibrio fischeri): murA, UDP-N-acetylglucosamine 1-carboxyvinyltransferase (B5F9P4; by sequence model)
- Aliivibrio salmonicida (strain LFI1238) (Vibrio salmonicida (strain LFI1238)): murA, UDP-N-acetylglucosamine 1-carboxyvinyltransferase (B6EMB5; by sequence model)
- Alkalilimnicola ehrlichii (strain ATCC BAA-1101 / DSM 17681 / MLHE-1): murA, UDP-N-acetylglucosamine 1-carboxyvinyltransferase (Q0A6H8; by sequence model)
- Alteromonas mediterranea (strain DSM 17117 / CIP 110805 / LMG 28347 / Deep ecotype): murA, UDP-N-acetylglucosamine 1-carboxyvinyltransferase (B4RWE6; by sequence model)
- Anaeromyxobacter dehalogenans (strain 2CP-C): murA, UDP-N-acetylglucosamine 1-carboxyvinyltransferase (Q2IMV5; by sequence model)
- Anaeromyxobacter dehalogenans (strain ATCC BAA-258 / DSM 21875 / 2CP-1): murA, UDP-N-acetylglucosamine 1-carboxyvinyltransferase (B8JAU0; by sequence model)
- Anaeromyxobacter sp. (strain Fw109-5): murA, UDP-N-acetylglucosamine 1-carboxyvinyltransferase (A7HI47; by sequence model)
- Anaeromyxobacter sp. (strain K): murA, UDP-N-acetylglucosamine 1-carboxyvinyltransferase (B4UAY6; by sequence model)
- Anaplasma marginale (strain Florida): murA, UDP-N-acetylglucosamine 1-carboxyvinyltransferase (B9KHN2; by sequence model)
- Anaplasma marginale (strain St. Maries): murA, UDP-N-acetylglucosamine 1-carboxyvinyltransferase (Q5PBP4; by sequence model)
- Aquifex aeolicus (strain VF5): murA, UDP-N-acetylglucosamine 1-carboxyvinyltransferase (O67315; by sequence model)
- Aromatoleum aromaticum (strain DSM 19018 / LMG 30748 / EbN1) (Azoarcus sp. (strain EbN1)): murA, UDP-N-acetylglucosamine 1-carboxyvinyltransferase (Q5P787; by sequence model)
- Azorhizobium caulinodans (strain ATCC 43989 / DSM 5975 / JCM 20966 / LMG 6465 / NBRC 14845 / NCIMB 13405 / ORS 571): murA, UDP-N-acetylglucosamine 1-carboxyvinyltransferase (A8IC24; by sequence model)
- Azotobacter vinelandii (strain DJ / ATCC BAA-1303): murA, UDP-N-acetylglucosamine 1-carboxyvinyltransferase (C1DQ65; by sequence model)
- Bacillus anthracis: murA2, UDP-N-acetylglucosamine 1-carboxyvinyltransferase 2 (Q81JW5; by sequence model); murA1, UDP-N-acetylglucosamine 1-carboxyvinyltransferase 1 (Q81K13; by sequence model)
- Bacillus cereus (strain ATCC 10987 / NRS 248): murA2, UDP-N-acetylglucosamine 1-carboxyvinyltransferase 2 (Q72XB5; by sequence model); murA1, UDP-N-acetylglucosamine 1-carboxyvinyltransferase 1 (Q72XG6; by sequence model)
- Bacillus cereus (strain ATCC 14579 / DSM 31 / CCUG 7414 / JCM 2152 / NBRC 15305 / NCIMB 9373 / NCTC 2599 / NRRL B-3711): murA2, UDP-N-acetylglucosamine 1-carboxyvinyltransferase 2 (Q814T6; by sequence model); murA1, UDP-N-acetylglucosamine 1-carboxyvinyltransferase 1 (Q814X9; by sequence model)
- Bacillus cereus (strain ZK / E33L): murA2, UDP-N-acetylglucosamine 1-carboxyvinyltransferase 2 (Q630R4; by sequence model); murA1, UDP-N-acetylglucosamine 1-carboxyvinyltransferase 1 (Q630W1; by sequence model)
- Bacillus licheniformis (strain ATCC 14580 / DSM 13 / JCM 2505 / CCUG 7422 / NBRC 12200 / NCIMB 9375 / NCTC 10341 / NRRL NRS-1264 / Gibson 46): murA2, UDP-N-acetylglucosamine 1-carboxyvinyltransferase 2 (Q65DU2; by sequence model); murA1, UDP-N-acetylglucosamine 1-carboxyvinyltransferase 1 (Q65DX8; by sequence model)
- Bacillus subtilis (strain 168): murAB, UDP-N-acetylglucosamine 1-carboxyvinyltransferase 2 (P19670; by sequence model); murAA, UDP-N-acetylglucosamine 1-carboxyvinyltransferase 1 (P70965; by sequence model)
- Bacillus thuringiensis subsp. konkukian (strain 97-27): murA2, UDP-N-acetylglucosamine 1-carboxyvinyltransferase 2 (Q6HAU9; by sequence model); murA1, UDP-N-acetylglucosamine 1-carboxyvinyltransferase 1 (Q6HAZ8; by sequence model)
- Bacteroides fragilis (strain ATCC 25285 / DSM 2151 / CCUG 4856 / JCM 11019 / LMG 10263 / NCTC 9343 / Onslow / VPI 2553 / EN-2): murA, UDP-N-acetylglucosamine 1-carboxyvinyltransferase (Q5L9P3; by sequence model)
- Bacteroides fragilis (strain YCH46): murA, UDP-N-acetylglucosamine 1-carboxyvinyltransferase (Q64PY6; by sequence model)
- Bacteroides thetaiotaomicron (strain ATCC 29148 / DSM 2079 / JCM 5827 / CCUG 10774 / NCTC 10582 / VPI-5482 / E50): murA, UDP-N-acetylglucosamine 1-carboxyvinyltransferase (Q8A681; by sequence model)
- Bartonella henselae (strain ATCC 49882 / DSM 28221 / CCUG 30454 / Houston 1) (Rochalimaea henselae): murA, UDP-N-acetylglucosamine 1-carboxyvinyltransferase (Q6G226; by sequence model)
- Bartonella quintana (strain Toulouse) (Rochalimaea quintana): murA, UDP-N-acetylglucosamine 1-carboxyvinyltransferase (Q6FYT1; by sequence model)
- Bartonella tribocorum (strain DSM 28219 / CCUG 45778 / CIP 105476 / IBS 506): murA, UDP-N-acetylglucosamine 1-carboxyvinyltransferase (A9IXV7; by sequence model)
- Baumannia cicadellinicola subsp. Homalodisca coagulata: murA, UDP-N-acetylglucosamine 1-carboxyvinyltransferase (Q1LU57; by sequence model)
- Bdellovibrio bacteriovorus (strain ATCC 15356 / DSM 50701 / NCIMB 9529 / HD100): murA, UDP-N-acetylglucosamine 1-carboxyvinyltransferase (Q6MRK7; by sequence model)
- Beijerinckia indica subsp. indica (strain ATCC 9039 / DSM 1715 / NCIMB 8712): murA, UDP-N-acetylglucosamine 1-carboxyvinyltransferase (B2IJH9; by sequence model)
- Blochmanniella floridana: murA, UDP-N-acetylglucosamine 1-carboxyvinyltransferase (Q7VQS0; by sequence model)
- Blochmanniella pennsylvanica (strain BPEN): murA, UDP-N-acetylglucosamine 1-carboxyvinyltransferase (Q493Y9; by sequence model)
- Bordetella avium (strain 197N): murA, UDP-N-acetylglucosamine 1-carboxyvinyltransferase (Q2KTT8; by sequence model)
- Bordetella bronchiseptica (strain ATCC BAA-588 / NCTC 13252 / RB50) (Alcaligenes bronchisepticus): murA, UDP-N-acetylglucosamine 1-carboxyvinyltransferase (Q7WDY6; by sequence model)
- Bordetella parapertussis (strain 12822 / ATCC BAA-587 / NCTC 13253): murA, UDP-N-acetylglucosamine 1-carboxyvinyltransferase (Q7W2Y6; by sequence model)
- Bordetella pertussis (strain Tohama I / ATCC BAA-589 / NCTC 13251): murA, UDP-N-acetylglucosamine 1-carboxyvinyltransferase (Q7VSZ3; by sequence model)
- Bordetella petrii (strain ATCC BAA-461 / DSM 12804 / CCUG 43448 / CIP 107267 / Se-1111R): murA, UDP-N-acetylglucosamine 1-carboxyvinyltransferase (A9HWD9; by sequence model)
- Borrelia garinii subsp. bavariensis (strain ATCC BAA-2496 / DSM 23469 / PBi) (Borreliella bavariensis): murA, UDP-N-acetylglucosamine 1-carboxyvinyltransferase (Q661E8; by sequence model)
- Borreliella burgdorferi (strain ATCC 35210 / DSM 4680 / CIP 102532 / B31) (Borrelia burgdorferi): murA, UDP-N-acetylglucosamine 1-carboxyvinyltransferase (O51428; by sequence model)
- Bradyrhizobium diazoefficiens (strain JCM 10833 / BCRC 13528 / IAM 13628 / NBRC 14792 / USDA 110): murA, UDP-N-acetylglucosamine 1-carboxyvinyltransferase (Q89W71; by sequence model)
- Brucella abortus (strain 2308): murA, UDP-N-acetylglucosamine 1-carboxyvinyltransferase (Q2YPB6; by sequence model)
- Brucella abortus (strain S19): murA, UDP-N-acetylglucosamine 1-carboxyvinyltransferase (B2S906; by sequence model)
- Brucella abortus biovar 1 (strain 9-941): murA, UDP-N-acetylglucosamine 1-carboxyvinyltransferase (Q57F97; by sequence model)
- Brucella canis (strain ATCC 23365 / NCTC 10854 / RM-666): murA, UDP-N-acetylglucosamine 1-carboxyvinyltransferase (A9M7U1; by sequence model)
- Brucella melitensis biotype 1 (strain ATCC 23456 / CCUG 17765 / NCTC 10094 / 16M): murA, UDP-N-acetylglucosamine 1-carboxyvinyltransferase (P65452; by sequence model)
- Brucella melitensis biotype 2 (strain ATCC 23457): murA, UDP-N-acetylglucosamine 1-carboxyvinyltransferase (C0RGX7; by sequence model)
- Brucella ovis (strain ATCC 25840 / 63/290 / NCTC 10512): murA, UDP-N-acetylglucosamine 1-carboxyvinyltransferase (A5VNK4; by sequence model)
- Brucella suis (strain ATCC 23445 / NCTC 10510): murA, UDP-N-acetylglucosamine 1-carboxyvinyltransferase (B0CJN2; by sequence model)
- Brucella suis biovar 1 (strain 1330): murA, UDP-N-acetylglucosamine 1-carboxyvinyltransferase (P65453; by sequence model)
- Buchnera aphidicola subsp. Acyrthosiphon pisum (strain 5A): murA, UDP-N-acetylglucosamine 1-carboxyvinyltransferase (B8D9G9; by sequence model)
- Buchnera aphidicola subsp. Acyrthosiphon pisum (strain APS) (Acyrthosiphon pisum symbiotic bacterium): murA, UDP-N-acetylglucosamine 1-carboxyvinyltransferase (P57466; by sequence model)
- Buchnera aphidicola subsp. Acyrthosiphon pisum (strain Tuc7): murA, UDP-N-acetylglucosamine 1-carboxyvinyltransferase (B8D7S1; by sequence model)
- Buchnera aphidicola subsp. Baizongia pistaciae (strain Bp): murA, UDP-N-acetylglucosamine 1-carboxyvinyltransferase (Q89AE9; by sequence model)
- Buchnera aphidicola subsp. Schizaphis graminum (strain Sg): murA, UDP-N-acetylglucosamine 1-carboxyvinyltransferase (Q8K9G4; by sequence model)
- Burkholderia lata (strain ATCC 17760 / DSM 23089 / LMG 22485 / NCIMB 9086 / R18194 / 383): murA, UDP-N-acetylglucosamine 1-carboxyvinyltransferase (Q39K93; by sequence model)
- Burkholderia mallei (strain ATCC 23344): murA, UDP-N-acetylglucosamine 1-carboxyvinyltransferase (Q62GD7; by sequence model)
- Burkholderia pseudomallei (strain 1710b): murA, UDP-N-acetylglucosamine 1-carboxyvinyltransferase (Q3JMZ4; by sequence model)
- Burkholderia pseudomallei (strain K96243): murA, UDP-N-acetylglucosamine 1-carboxyvinyltransferase (Q63Q84; by sequence model)
- Caldanaerobacter subterraneus subsp. tengcongensis (strain DSM 15242 / JCM 11007 / NBRC 100824 / MB4) (Thermoanaerobacter tengcongensis): murA3, UDP-N-acetylglucosamine 1-carboxyvinyltransferase 3 (Q8R6V0; by sequence model); murA2, UDP-N-acetylglucosamine 1-carboxyvinyltransferase 2 (Q8R9G7; by sequence model); murA1, UDP-N-acetylglucosamine 1-carboxyvinyltransferase 1 (Q8RD88; by sequence model)
- Campylobacter fetus subsp. fetus (strain 82-40): murA, UDP-N-acetylglucosamine 1-carboxyvinyltransferase (A0RPC8; by sequence model)
- Campylobacter hominis (strain ATCC BAA-381 / DSM 21671 / CCUG 45161 / LMG 19568 / NCTC 13146 / CH001A): murA, UDP-N-acetylglucosamine 1-carboxyvinyltransferase (A7I1U0; by sequence model)
- Campylobacter jejuni (strain RM1221): murA, UDP-N-acetylglucosamine 1-carboxyvinyltransferase (Q5HUT8; by sequence model)
- Campylobacter jejuni subsp. doylei (strain ATCC BAA-1458 / RM4099 / 269.97): murA, UDP-N-acetylglucosamine 1-carboxyvinyltransferase (A7H3N6; by sequence model)
- Campylobacter jejuni subsp. jejuni serotype O:2 (strain ATCC 700819 / NCTC 11168): murA, UDP-N-acetylglucosamine 1-carboxyvinyltransferase (Q9PP65; by sequence model)
- Campylobacter jejuni subsp. jejuni serotype O:23/36 (strain 81-176): murA, UDP-N-acetylglucosamine 1-carboxyvinyltransferase (A1VZK1; by sequence model)
- Campylobacter jejuni subsp. jejuni serotype O:6 (strain 81116 / NCTC 11828): murA, UDP-N-acetylglucosamine 1-carboxyvinyltransferase (A8FLR7; by sequence model)
- Campylobacter lari (strain RM2100 / D67 / ATCC BAA-1060): murA, UDP-N-acetylglucosamine 1-carboxyvinyltransferase (B9KG80; by sequence model)
- Carboxydothermus hydrogenoformans (strain ATCC BAA-161 / DSM 6008 / Z-2901): murA2, UDP-N-acetylglucosamine 1-carboxyvinyltransferase 2 (Q3A949; by sequence model); murA1, UDP-N-acetylglucosamine 1-carboxyvinyltransferase 1 (Q3AAE9; by sequence model)
- Caulobacter sp. (strain K31): murA, UDP-N-acetylglucosamine 1-carboxyvinyltransferase (B0T791; by sequence model)
- Caulobacter vibrioides (strain ATCC 19089 / CIP 103742 / CB 15) (Caulobacter crescentus): murA, UDP-N-acetylglucosamine 1-carboxyvinyltransferase (Q9A5U7; by sequence model)
- Caulobacter vibrioides (strain NA1000 / CB15N) (Caulobacter crescentus): murA, UDP-N-acetylglucosamine 1-carboxyvinyltransferase (B8GZB1; by sequence model)
- Cellvibrio japonicus (strain Ueda107) (Pseudomonas fluorescens subsp. cellulosa): murA, UDP-N-acetylglucosamine 1-carboxyvinyltransferase (B3PBY5; by sequence model)
- Cereibacter sphaeroides (strain ATCC 17023 / DSM 158 / JCM 6121 / CCUG 31486 / LMG 2827 / NBRC 12203 / NCIMB 8253 / ATH 2.4.1.) (Rhodobacter sphaeroides): murA, UDP-N-acetylglucosamine 1-carboxyvinyltransferase (Q3J077; by sequence model)
- Cereibacter sphaeroides (strain ATCC 17025 / ATH 2.4.3) (Rhodobacter sphaeroides): murA, UDP-N-acetylglucosamine 1-carboxyvinyltransferase (A4WQ33; by sequence model)
- Cereibacter sphaeroides (strain ATCC 17029 / ATH 2.4.9) (Rhodobacter sphaeroides): murA, UDP-N-acetylglucosamine 1-carboxyvinyltransferase (A3PM22; by sequence model)
- Cereibacter sphaeroides (strain KD131 / KCTC 12085) (Rhodobacter sphaeroides): murA, UDP-N-acetylglucosamine 1-carboxyvinyltransferase (B9KL51; by sequence model)
- Chelativorans sp. (strain BNC1): murA, UDP-N-acetylglucosamine 1-carboxyvinyltransferase (Q11LX8; by sequence model)
- Chlamydia abortus (strain DSM 27085 / S26/3) (Chlamydophila abortus): murA, UDP-N-acetylglucosamine 1-carboxyvinyltransferase (Q5L6U5; by sequence model)
- Chlamydia muridarum (strain MoPn / Nigg): murA, UDP-N-acetylglucosamine 1-carboxyvinyltransferase (Q9PJT7; by sequence model)
- Chlamydia pneumoniae (Chlamydophila pneumoniae): murA, UDP-N-acetylglucosamine 1-carboxyvinyltransferase (Q9Z7Y2; by sequence model)
- Chlamydia trachomatis serovar A (strain ATCC VR-571B / DSM 19440 / HAR-13): murA, UDP-N-acetylglucosamine 1-carboxyvinyltransferase (Q3KLP3; by sequence model)
- Chlamydia trachomatis serovar D (strain ATCC VR-885 / DSM 19411 / UW-3/Cx): murA, UDP-N-acetylglucosamine 1-carboxyvinyltransferase (O84461; by sequence model)
- Chlorobaculum parvum (strain DSM 263 / NCIMB 8327) (Chlorobium vibrioforme subsp. thiosulfatophilum): murA, UDP-N-acetylglucosamine 1-carboxyvinyltransferase (B3QM48; by sequence model)
- Chlorobaculum tepidum (strain ATCC 49652 / DSM 12025 / NBRC 103806 / TLS) (Chlorobium tepidum): murA, UDP-N-acetylglucosamine 1-carboxyvinyltransferase (Q8KEX7; by sequence model)
- Chlorobium chlorochromatii (strain CaD3): murA, UDP-N-acetylglucosamine 1-carboxyvinyltransferase (Q3AR32; by sequence model)
- Chlorobium limicola (strain DSM 245 / NBRC 103803 / 6330): murA, UDP-N-acetylglucosamine 1-carboxyvinyltransferase (B3EGH6; by sequence model)
- Chlorobium luteolum (strain DSM 273 / BCRC 81028 / 2530) (Pelodictyon luteolum): murA, UDP-N-acetylglucosamine 1-carboxyvinyltransferase (Q3B5D7; by sequence model)
- Chlorobium phaeobacteroides (strain DSM 266 / SMG 266 / 2430): murA, UDP-N-acetylglucosamine 1-carboxyvinyltransferase (A1BEN1; by sequence model)
- Chlorobium phaeovibrioides (strain DSM 265 / 1930) (Prosthecochloris vibrioformis (strain DSM 265)): murA, UDP-N-acetylglucosamine 1-carboxyvinyltransferase (A4SFG7; by sequence model)
- Chloroherpeton thalassium (strain ATCC 35110 / GB-78): murA, UDP-N-acetylglucosamine 1-carboxyvinyltransferase (B3QX75; by sequence model)
- Chromobacterium violaceum (strain ATCC 12472 / DSM 30191 / JCM 1249 / CCUG 213 / NBRC 12614 / NCIMB 9131 / NCTC 9757 / MK): murA, UDP-N-acetylglucosamine 1-carboxyvinyltransferase (Q7P0X5; by sequence model)
- Citrobacter koseri (strain ATCC BAA-895 / CDC 4225-83 / SGSC4696): murA, UDP-N-acetylglucosamine 1-carboxyvinyltransferase (A8AQ80; by sequence model)
- Clostridium acetobutylicum (strain ATCC 824 / DSM 792 / JCM 1419 / IAM 19013 / LMG 5710 / NBRC 13948 / NRRL B-527 / VKM B-1787 / 2291 / W): murA2, UDP-N-acetylglucosamine 1-carboxyvinyltransferase 2 (Q97DD9; by sequence model); murA1, UDP-N-acetylglucosamine 1-carboxyvinyltransferase 1 (Q97F79; by sequence model)
- Clostridium botulinum (strain ATCC 19397 / Type A): murA, UDP-N-acetylglucosamine 1-carboxyvinyltransferase (A7FZC7; by sequence model)
- Clostridium perfringens (strain 13 / Type A): murA2, UDP-N-acetylglucosamine 1-carboxyvinyltransferase 2 (Q8XH79; by sequence model); murA1, UDP-N-acetylglucosamine 1-carboxyvinyltransferase 1 (Q8XID7; by sequence model)
- Clostridium tetani (strain Massachusetts / E88): murA2, UDP-N-acetylglucosamine 1-carboxyvinyltransferase 2 (Q898X3; by sequence model); murA1, UDP-N-acetylglucosamine 1-carboxyvinyltransferase 1 (Q899K4; by sequence model)
- Colwellia psychrerythraea (strain 34H / ATCC BAA-681) (Vibrio psychroerythus): murA, UDP-N-acetylglucosamine 1-carboxyvinyltransferase (Q47VJ4; by sequence model)
- Coprothermobacter proteolyticus (strain ATCC 35245 / DSM 5265 / OCM 4 / BT): murA, UDP-N-acetylglucosamine 1-carboxyvinyltransferase (B5Y8H0; by sequence model)
- Corynebacterium diphtheriae (strain ATCC 700971 / NCTC 13129 / Biotype gravis): murA, UDP-N-acetylglucosamine 1-carboxyvinyltransferase (Q6NFK1; by sequence model)
- Corynebacterium efficiens (strain DSM 44549 / YS-314 / AJ 12310 / JCM 11189 / NBRC 100395): murA, UDP-N-acetylglucosamine 1-carboxyvinyltransferase (Q8FMR0; by sequence model)
- Corynebacterium glutamicum (strain ATCC 13032 / DSM 20300 / JCM 1318 / BCRC 11384 / CCUG 27702 / LMG 3730 / NBRC 12168 / NCIMB 10025 / NRRL B-2784 / 534): murA, UDP-N-acetylglucosamine 1-carboxyvinyltransferase (Q8NML5; by sequence model)
- Corynebacterium jeikeium (strain K411): murA, UDP-N-acetylglucosamine 1-carboxyvinyltransferase (Q4JXA4; by sequence model)
- Coxiella burnetii (strain CbuG_Q212) (Coxiella burnetii (strain Q212)): murA, UDP-N-acetylglucosamine 1-carboxyvinyltransferase (B6J0U7; by sequence model)
- Coxiella burnetii (strain CbuK_Q154) (Coxiella burnetii (strain Q154)): murA, UDP-N-acetylglucosamine 1-carboxyvinyltransferase (B6J8R8; by sequence model)
- Coxiella burnetii (strain Dugway 5J108-111): murA, UDP-N-acetylglucosamine 1-carboxyvinyltransferase (A9KDT8; by sequence model)
- Coxiella burnetii (strain RSA 331 / Henzerling II): murA, UDP-N-acetylglucosamine 1-carboxyvinyltransferase (A9NDE8; by sequence model)
- Coxiella burnetii (strain RSA 493 / Nine Mile phase I): murA, UDP-N-acetylglucosamine 1-carboxyvinyltransferase (Q83DI0; by sequence model)
- Cronobacter sakazakii (strain ATCC BAA-894) (Enterobacter sakazakii): murA, UDP-N-acetylglucosamine 1-carboxyvinyltransferase (A7MNS2; by sequence model)
- Cupriavidus metallidurans (strain ATCC 43123 / DSM 2839 / NBRC 102507 / CH34) (Ralstonia metallidurans): murA, UDP-N-acetylglucosamine 1-carboxyvinyltransferase (Q1LIA4; by sequence model)
- Cupriavidus necator (strain ATCC 17699 / DSM 428 / KCTC 22496 / NCIMB 10442 / H16 / Stanier 337) (Ralstonia eutropha): murA, UDP-N-acetylglucosamine 1-carboxyvinyltransferase (Q0K685; by sequence model)
- Cupriavidus pinatubonensis (strain JMP 134 / LMG 1197) (Cupriavidus necator (strain JMP 134)): murA, UDP-N-acetylglucosamine 1-carboxyvinyltransferase (Q46WL0; by sequence model)
- Cupriavidus taiwanensis (strain DSM 17343 / BCRC 17206 / CCUG 44338 / CIP 107171 / LMG 19424 / R1) (Ralstonia taiwanensis (strain LMG 19424)): murA, UDP-N-acetylglucosamine 1-carboxyvinyltransferase (B3R7A2; by sequence model)
- Dechloromonas aromatica (strain RCB): murA, UDP-N-acetylglucosamine 1-carboxyvinyltransferase (Q47AK9; by sequence model)
- Deinococcus deserti (strain DSM 17065 / CIP 109153 / LMG 22923 / VCD115): murA, UDP-N-acetylglucosamine 1-carboxyvinyltransferase (C1CX71; by sequence model)
- Deinococcus geothermalis (strain DSM 11300 / CIP 105573 / AG-3a): murA, UDP-N-acetylglucosamine 1-carboxyvinyltransferase (Q1IYK3; by sequence model)
- Deinococcus radiodurans (strain ATCC 13939 / DSM 20539 / JCM 16871 / CCUG 27074 / LMG 4051 / NBRC 15346 / NCIMB 9279 / VKM B-1422 / R1): murA, UDP-N-acetylglucosamine 1-carboxyvinyltransferase (Q9RVA6; by sequence model)
- Delftia acidovorans (strain DSM 14801 / SPH-1): murA, UDP-N-acetylglucosamine 1-carboxyvinyltransferase (A9BX80; by sequence model)
- Desulfatibacillum aliphaticivorans: murA, UDP-N-acetylglucosamine 1-carboxyvinyltransferase (B8FKV1; by sequence model)
- Desulfofundulus thermocisternus (Desulfotomaculum thermocisternum): murA, UDP-N-acetylglucosamine 1-carboxyvinyltransferase (Q9ZH21)
- Desulforapulum autotrophicum (strain ATCC 43914 / DSM 3382 / VKM B-1955 / HRM2) (Desulfobacterium autotrophicum): murA, UDP-N-acetylglucosamine 1-carboxyvinyltransferase (C0QDM7; by sequence model)
- Desulfosudis oleivorans (strain DSM 6200 / JCM 39069 / Hxd3) (Desulfococcus oleovorans): murA, UDP-N-acetylglucosamine 1-carboxyvinyltransferase (A8ZWM4; by sequence model)
- Desulfotalea psychrophila (strain LSv54 / DSM 12343): murA, UDP-N-acetylglucosamine 1-carboxyvinyltransferase (Q6AJM7; by sequence model)
- Desulfovibrio desulfuricans (strain ATCC 27774 / DSM 6949 / MB): murA, UDP-N-acetylglucosamine 1-carboxyvinyltransferase (B8J283; by sequence model)
- Dichelobacter nodosus (strain VCS1703A): murA, UDP-N-acetylglucosamine 1-carboxyvinyltransferase (A5EYD6; by sequence model)
- Dinoroseobacter shibae (strain DSM 16493 / NCIMB 14021 / DFL 12): murA, UDP-N-acetylglucosamine 1-carboxyvinyltransferase (A8LS12; by sequence model)
- Ectopseudomonas mendocina (strain ymp) (Pseudomonas mendocina): murA, UDP-N-acetylglucosamine 1-carboxyvinyltransferase (A4XQN4; by sequence model)
- Elusimicrobium minutum (strain Pei191): murA, UDP-N-acetylglucosamine 1-carboxyvinyltransferase (B2KDP9; by sequence model)
- Endomicrobium trichonymphae: murA, UDP-N-acetylglucosamine 1-carboxyvinyltransferase (B1H052; by sequence model)
- Enterobacter sp. (strain 638): murA, UDP-N-acetylglucosamine 1-carboxyvinyltransferase (A4WF02; by sequence model)
- Erwinia tasmaniensis (strain DSM 17950 / CFBP 7177 / CIP 109463 / NCPPB 4357 / Et1/99): murA, UDP-N-acetylglucosamine 1-carboxyvinyltransferase (B2VGU0; by sequence model)
- Escherichia coli (strain 55989 / EAEC): murA, UDP-N-acetylglucosamine 1-carboxyvinyltransferase (B7LHP8; by sequence model)
- Escherichia coli (strain ATCC 8739 / DSM 1576 / NBRC 3972 / NCIMB 8545 / WDCM 00012 / Crooks): murA, UDP-N-acetylglucosamine 1-carboxyvinyltransferase (B1IQT4; by sequence model)
- Escherichia coli (strain K12 / MC4100 / BW2952): murA, UDP-N-acetylglucosamine 1-carboxyvinyltransferase (C4ZSS8; by sequence model)
- Escherichia coli (strain SE11): murA, UDP-N-acetylglucosamine 1-carboxyvinyltransferase (B6I1R2; by sequence model)
- Escherichia coli (strain SMS-3-5 / SECEC): murA, UDP-N-acetylglucosamine 1-carboxyvinyltransferase (B1LGF5; by sequence model)
- Escherichia coli (strain UTI89 / UPEC): murA, UDP-N-acetylglucosamine 1-carboxyvinyltransferase (Q1R6E7; by sequence model)
- Escherichia coli O127:H6 (strain E2348/69 / EPEC): murA, UDP-N-acetylglucosamine 1-carboxyvinyltransferase (B7UJS9; by sequence model)
- Escherichia coli O139:H28 (strain E24377A / ETEC): murA, UDP-N-acetylglucosamine 1-carboxyvinyltransferase (A7ZS86; by sequence model)
- Escherichia coli O157:H7: murA, UDP-N-acetylglucosamine 1-carboxyvinyltransferase (Q8X9J9; by sequence model)
- Escherichia coli O157:H7 (strain EC4115 / EHEC): murA, UDP-N-acetylglucosamine 1-carboxyvinyltransferase (B5YS78; by sequence model)
- Escherichia coli O17:K52:H18 (strain UMN026 / ExPEC): murA, UDP-N-acetylglucosamine 1-carboxyvinyltransferase (B7NDH3; by sequence model)
- Escherichia coli O1:K1 / APEC: murA, UDP-N-acetylglucosamine 1-carboxyvinyltransferase (A1AG91; by sequence model)
- Escherichia coli O45:K1 (strain S88 / ExPEC): murA, UDP-N-acetylglucosamine 1-carboxyvinyltransferase (B7MBV8; by sequence model)
